Pathway: L-rhamnose metabolism
Organism: Sinorhizobium fredii (strain NBRC 101917 / NGR234)

Class: Carbohydrate metabolism

Member: L-rhamnose mutarotase, gene rhaM (NGR_c02490), UniProt C3MFZ6, EC 5.1.3.32
  alpha-L-rhamnose = beta-L-rhamnose [RHEA:25584]
  Location: Cytoplasm
  Function: Involved in the anomeric conversion of L-rhamnose.
  Evidence for the pathway: by sequence model
